ITGA9-ITGB1-ADAM15 complex

Organism: Homo sapiens

Subunits:
Disintegrin and metalloproteinase domain-containing protein 15 (ADAM15, UniProt Q13444), EC 3.4.24.-. Active metalloproteinase with gelatinolytic and collagenolytic activity. Plays a role in the wound healing process. Mediates both heterotypic intraepithelial cell/T-cell interactions and homotypic T-cell aggregation. Inhibits beta-1 integrin-mediated cell adhesion and migration of airway smooth muscle cells. Suppresses cell motility on or towards fibronectin possibly by driving alpha-v/beta-1 integrin (ITAGV-ITGB1) cell surface expression via ERK1/2 inactivation. Cleaves E-cadherin in response to growth factor deprivation. Plays a role in glomerular cell migration. Plays a role in pathological neovascularization. May play a role in cartilage remodeling. May be proteolytically processed, during sperm epididymal maturation and the acrosome reaction. May play a role in sperm-egg binding through its disintegrin domain.
Integrin alpha-9 (ITGA9, UniProt Q13797). Integrin alpha-9/beta-1 (ITGA9:ITGB1) is a receptor for VCAM1, cytotactin and osteopontin. It recognizes the sequence A-E-I-D-G-I-E-L in cytotactin.
Integrin beta-1 (ITGB1, UniProt P05556)